Candidate Homo sapiens genes, from OCR of the figure and alias matching: ACO2

Caption: Model for the function of different pathways in creating male sterility during HT stress in anther. HT affects the carbohydrate content in the anthers. The enzyme starch phosphorylase converts the carbohydrate to sugar and glucose, which disrupts the normal sugar balance process and affects the fatty acid and hormone pathways such as auxin, gibberellin and jasmonic acid. In the fatty acid pathway, the acyl‐CoA oxidase family genes, while in the alpha‐linolenic acid pathway, the acyl‐CoA oxide and allene oxide cyclase family genes were suppressed, leading to the reduced amount of jasmonic acid. In pollen grains, the disrupted hormones increased the ROS signal, which increased the programmed cell death (PCD), affected the pollen grain spikes, promoted pollen abortion and caused male sterility. In anthers, during HT stress, an increased amount of ROS reduces the antioxidant, disrupts the natural process of lignification and promotes the anther indehiscence, which leads to male sterility. Moreover, HT also disrupted DNA methylation, which affects the miRNA (miRNA160), suppressed the ARF10 and ARF17 gene, decreased the hormone (auxin), increased the ROS, promoted the anther indehiscence, pollen abortion and caused male sterility. 3‐KAT, 3‐ketoacyl‐acyl carrier protein synthaseI; ABA, Abscisic acid; ACC1, Acetyl‐CoA Carboxylase1; ACO2, Acyl‐CoA oxidase2; AOC2, Allene oxide cyclase2; AOS, Allene oxide synthase; ARF, Auxin response factor; CHH, Hyper‐CHH methylation; ER stress, Endoplasmic reticulum stress; GA, Gibberellic acid; IAA, Indole‐3‐acetic acid; JAZ, Jasmonate‐zim domain; MFP2, Multifunctional protein2; PCD, Programmed cell death; PhyB, Phytochrome B; PIF4, Phytochrome‐integrating factor 4; ROS, Reactive oxygen species; YUC8, YUCCA.
Paper: High‐temperature stress in crops: male sterility, yield loss and potential remedy approaches. Aamir Hamid Khan, et al. Plant Biotechnol J. 2023 Apr;21(4):680-697. PMC10037161, F2
Pathway figure: High‐temperature stress in crops: male sterility, yield loss and potential remedy approaches
